Proline biosynthesis

Source: MetaCrop pathway diagram (crop plants)

Processes:
1. 2-oxoglutarate [mitochondrion] + L-ornithine [mitochondrion] <=> L-glutamate [mitochondrion] + L-glutamate 5-semialdehyde [mitochondrion]
   catalysed by: ornithine aminotransferase (EC 2.6.1.13) [mitochondrion]
2. L-glutamate 5-semialdehyde [mitochondrion] => L-1-pyrroline-5-carboxylate [mitochondrion]
3. L-1-pyrroline-5-carboxylate [mitochondrion] => L-1-pyrroline-5-carboxylate [cytosol]
4. ATP [cytosol] + NADPH [cytosol] + L-glutamate [cytosol] => ADP [cytosol] + P [cytosol] + NADP+ [cytosol] + L-glutamate 5-semialdehyde [cytosol]
   catalysed by: 2.7.2.11/ 1.2.1.41 [cytosol]
5. L-glutamate 5-semialdehyde [cytosol] => L-1-pyrroline-5-carboxylate [cytosol]
6. NADH [cytosol] + L-1-pyrroline-5-carboxylate [cytosol] <=> NAD+ [cytosol] + L-proline [cytosol]
   catalysed by: pyrroline-5-carboxylate reductase (EC 1.5.1.2) [cytosol]
